An enzyme

## Reactions in KEGG
para-Substituted 2-methoxyphenol + Oxygen <=> meta-Substituted 3-methoxy-1,2-benzoquinone + H2O (R13519)
2 para-Substituted 2,6-dimethoxyphenol + Oxygen <=> 2 meta-Substituted 3-methoxy-1,2-benzoquinone + 2 Methanol (R13521)
2 meta-Substituted 3-methoxybenzene-1,2-diol + Oxygen <=> 2 meta-Substituted 3-methoxy-1,2-benzoquinone + 2 H2O (R13522)

Name of this enzyme: ortho-methoxyphenolase
EC 1.14.18.13

## Orthologs
ortho-methoxyphenolase (PPO7, K28378)
